Histidine (cpd00572) in ModelSEED biochemistry

formula C6H10N3O2, charge 1, mass 155.0; SMILES [NH3+]C(Cc1c[nH]c[nH+]1)C(=O)[O-]; InChIKey HNDVDQJCIGZPNO-UHFFFAOYSA-O

Synonyms: DL-Histidine; alpha-Amino-1H-imidazole-4-propionic acid

KEGG C00768

Formed in:
- H2O + 2 NAD + L-Histidinol <=> 2 NADH + 6 H+ + Histidine (rxn34001, EC 1.1.1.23)
- ADP [inside] + Histidine [outside] => ATP [inside] + Histidine [inside] (rxn34134)
- ADP [inside] + Histidine [inside] => ATP [inside] + Histidine [outside] (rxn34135)
Consumed in:
- H+ [outside] + Histidine [outside] <=> H+ [inside] + L-Histidine [inside] (rxn11327)